Signalling family: Checkpoint: B7
Organism: Homo sapiens
Source: ICELLNET v2

Ligand -> receptor pairs (+ joins subunits):
1. CD80 -> CD28 (PMID 7545666)
2. CD86 -> CD28 (PMID 18205792)
3. ICOSLG -> CD28 (PMID 21530327)
4. CD274 -> CD80 (PMID 26927206)
5. CD80 -> CTLA4 (PMID 10583602)
6. ICOSLG -> CTLA4 (PMID 21530327)
7. CD86 -> CTLA4 (PMID 10583602, 11976720)
8. ICOSLG -> ICOS (PMID 14599850, 23954143)
9. HHLA2 -> KIR3DL3 (PMID 33536266)
10. NCR3LG1 -> NCR3 (PMID 23954143)
11. CD274 -> PDCD1 (PMID 23954143)
12. PDCD1LG2 -> PDCD1 (PMID 23954143)
13. HHLA2 -> TMIGD2 (PMID 28679835)
14. BTLA -> VTCN1 (PMID 12796776)

Ligand-side genes: BTLA (B- and T-lymphocyte attenuator); CD274 (Programmed cell death 1 ligand 1); CD80 (T-lymphocyte activation antigen CD80); CD86 (T-lymphocyte activation antigen CD86); HHLA2 (HERV-H LTR-associating protein 2); ICOSLG (ICOS ligand); NCR3LG1 (Natural cytotoxicity triggering receptor 3 ligand 1); PDCD1LG2 (Programmed cell death 1 ligand 2)
Receptor genes: CD28 (T-cell-specific surface glycoprotein CD28); CD80 (T-lymphocyte activation antigen CD80); CTLA4 (Cytotoxic T-lymphocyte protein 4); ICOS (Inducible T-cell costimulator); KIR3DL3 (Killer cell immunoglobulin-like receptor 3DL3); NCR3 (Natural cytotoxicity triggering receptor 3); PDCD1 (Programmed cell death protein 1); TMIGD2 (Transmembrane and immunoglobulin domain-containing protein 2); VTCN1 (V-set domain-containing T-cell activation inhibitor 1)